maropitant
organism not stated, Comparative Toxicogenomics Database, MeSH C518176

Interactions in context:
- maropitant binds to and results in decreased activity of TACR1 protein (PMID 19000276)
